# Licoisoflavone A
KEGG compound C10486
Also called: 2',4',5,7-Tetrahydroxy-3'-(3,3-dimethylallyl)isoflavone

Properties:
Formula: C20H18O6
Exact mass: 354.1103
Mol weight: 354.35

Classification:
Lipids > PK  Polyketides > PK12 Flavonoids > PK1205 Isoflavonoids
Phytochemical compounds > Flavonoids > Isoflavonoids > Isoflavones

Cross-references:
CAS: 66056-19-7
PubChem: 12669
LIPIDMAPS: LMPK12050286
KNApSAcK: C00002542
PDB-CCD: JU3[PDBj]
NIKKAJI: J18.970G
